Transport, extracellular in Homo sapiens (part 13 of 22)
Subsystem of Recon3D, a genome-scale metabolic model of Homo sapiens, version 3.01. It holds 2851 reactions and 317 genes.

1541. Glycoside-Pentoside-Hexuronide (Gph):Cation Symporter Tcdb:2.A.28.1.1
   2 Sodium [extracellular space] + Tauroursodeoxycholate [extracellular space] => 2 Sodium [cytosol] + Tauroursodeoxycholate [cytosol]
   Genes: SLC10A1
   Evidence: PMID 11076396, 11819755, 17404808, 6384004

1542. Glycoside-Pentoside-Hexuronide (Gph):Cation Symporter Tcdb:2.A.28.1.1
   2 Sodium [extracellular space] + Glycoursodeoxycholate [extracellular space] => 2 Sodium [cytosol] + Glycoursodeoxycholate [cytosol]
   Genes: SLC10A1
   Evidence: PMID 11076396, 11819755, 17404808, 6384004

1543. Utilized Transport
   Bilirubin [extracellular space] => Bilirubin [cytosol]
   Evidence: PMID 11023036, 12739169, 12856180, 12883891, 1554704, 18021224, 4553030, 793184, 8725559, 8781017

1544. ATP-Binding Cassette (ABC) Tcdb:3.A.1.211.1, EC 1.3.1.27
   H2O [cytosol] + ATP [cytosol] + Gm4-Pool [cytosol] => H+ [cytosol] + ADP [cytosol] + Orthophosphate [cytosol] + Gm4-Pool [extracellular space]
   Genes: ABCA1
   Evidence: PMID 16858612

1545. ATP-Binding Cassette (ABC) Tcdb:3.A.1.211.1, EC 1.3.1.27
   H2O [cytosol] + ATP [cytosol] + Decanoate (N-C10:0) [cytosol] => H+ [cytosol] + ADP [cytosol] + Orthophosphate [cytosol] + Decanoate (N-C10:0) [extracellular space]
   Genes: ABCA1
   Evidence: PMID 16858612

1546. ATP-Binding Cassette (ABC) Tcdb:3.A.1.208.15, EC 2.3.1.86
   H2O [cytosol] + ATP [cytosol] + Reduced Glutathione [cytosol] => H+ [cytosol] + ADP [cytosol] + Orthophosphate [cytosol] + Reduced Glutathione [extracellular space]
   Genes: ABCC5
   Evidence: PMID 16858612

1547. Major Facilitator (Mfs) Tcdb:2.A.1.14.6
   Sodium [extracellular space] + Orthophosphate [extracellular space] => Orthophosphate [cytosol] + Sodium [cytosol]
   Genes: SLC17A1
   Evidence: PMID 12811560

1548. Nucleobase:Cation Symporter-2 (Ncs2) Tcdb:2.A.40.6.1
   2 Sodium [extracellular space] + L-Ascorbate [extracellular space] => 2 Sodium [cytosol] + L-Ascorbate [cytosol]
   Genes: SLC23A1
   Evidence: PMID 12845532

1549. Concentrative Nucleoside Transporter (Cnt) Tcdb:2.A.41.2.3
   Sodium [extracellular space] + Deoxyuridine [extracellular space] => Sodium [cytosol] + Deoxyuridine [cytosol]
   Genes: SLC28A1 or SLC28A3
   Evidence: PMID 10772724, 12856181

1550. Concentrative Nucleoside Transporter (Cnt) Tcdb:2.A.41.2.4
   Sodium [extracellular space] + Deoxyinosine [extracellular space] => Sodium [cytosol] + Deoxyinosine [cytosol]
   Genes: SLC28A2 or SLC28A3
   Evidence: PMID 10772724, 12856181

1551. Phosphate Transport In/Out via Na+ Symporter
   1.5 Sodium [extracellular space] + Orthophosphate [extracellular space] <=> Orthophosphate [cytosol] + 1.5 Sodium [cytosol]
   Genes: SLC20A1 or SLC20A2
   Evidence: PMID 12759754

1552. Phosphate Transport In/Out via Two Na+ Symporter
   2 Sodium [extracellular space] + Orthophosphate [extracellular space] <=> Orthophosphate [cytosol] + 2 Sodium [cytosol]
   Genes: SLC34A3
   Evidence: PMID 12750889

1553. Transport of Alanylalanine by the Apical Pept1 Amino Acid Transporters
   H+ [extracellular space] + D-Alanyl-D-Alanine [extracellular space] => H+ [cytosol] + D-Alanyl-D-Alanine [cytosol]
   Genes: SLC15A1
   Evidence: PMID 7858848, 14965252, 14977407, 10330047
   Note: PEPT1 appears to transport all di- and tri- peptides across the brush border of the intestinal cells (Sareen S. Gropper, Jack L. Smith, James L. Groff (2009) Advanced nutrition and human metabolism, Wadsworth cengage learning, 5th edition, page 193). PEPT1 is expressed highly in intestinal cells where as PEPT2 is localized to renal cells (PMID: 10330047).

1554. Transport of L-Ascorbate by Svct1 Or Svct2 Transporter
   H2O [cytosol] + ATP [cytosol] + 2 Sodium [extracellular space] + L-Ascorbate [extracellular space] => H+ [cytosol] + ADP [cytosol] + Orthophosphate [cytosol] + 2 Sodium [cytosol] + L-Ascorbate [cytosol]
   Genes: SLC23A1 or SLC23A2
   Evidence: PMID 18094143, 11396616, 17222174
   Note: SVCT1 and SVCT2 differ in their tissue distribution, SVCT1 is more ubiquitously expressed, where as SVCT1 is confined to intestine, liver and kidney. The Na+ symport transport is energized by Na+/K+ ATPase, therefore its a secondary active transport ( G.F.M. Ball (2006) Vitamins their role in the human body, Blackwell publishing, chapter 19, page 395-398). Vitamin C is absorbed only in ascorbate form, can be oxidized into dehydroascorbate, and can then enter the blood stream (Sareen S. Gropper, Jack L. Smith, James L. Groff (2009) Advanced nutrition and human metabolism, Wadsworth cengage lear

1555. Transport of L-Carnosine by the Apical Pept1 Amino Acid Transporters
   H+ [extracellular space] + Carnosine [extracellular space] => H+ [cytosol] + Carnosine [cytosol]
   Genes: SLC15A1
   Evidence: PMID 7858848, 14965252, 14977407, 10330047
   Note: PEPT1 appears to transport all di- and tri- peptides across the brush border of the intestinal cells (Sareen S. Gropper, Jack L. Smith, James L. Groff (2009) Advanced nutrition and human metabolism, Wadsworth cengage learning, 5th edition, page 193). PEPT1 is expressed highly in intestinal cells where as PEPT2 is localized to renal cells (PMID: 10330047).

1556. Transport of Carnosine
   Carnosine [extracellular space] <=> Carnosine [cytosol]

1557. Transport of D-Galactose from Extracellular Space to Cytosol of Mucosal Cells in Small Intestine
   H2O [cytosol] + ATP [cytosol] + 2 Sodium [extracellular space] + D-Galactose [extracellular space] => H+ [cytosol] + ADP [cytosol] + Orthophosphate [cytosol] + 2 Sodium [cytosol] + D-Galactose [cytosol]
   Genes: SLC5A1
   Evidence: PMID 20522896, 14642859, 17468205, 7730974
   Note: SGLT-1 can also transport sugars coupled with H+ instead of Na+, under conditions of decreased extra-cellular ph. However, the affinity for glucose decreases with H+ coupled transport. (PMID: 17468205). The transport system is energized by Na/K ATPase activity (PMID: 7730974, Journal of animal science (2001) volume 79, (E suppl) E59:E72). Reversible transport for SGLT-1 has been suggested in a 6-state model in PMCID: PMC3000923.

1558. Transport of Glycyl-Glycine by the Apical Pept1 Amino Acid Transporters
   Glycyl-Glycine [extracellular space] => Glycyl-Glycine [cytosol]
   Genes: SLC15A1
   Evidence: PMID 7858848, 14965252, 14977407, 10330047
   Note: PEPT1 appears to transport all di- and tri- peptides across the brush border of the intestinal cells (Sareen S. Gropper, Jack L. Smith, James L. Groff (2009) Advanced nutrition and human metabolism, Wadsworth cengage learning, 5th edition, page 193). PEPT1 is expressed highly in intestinal cells where as PEPT2 is localized to renal cells (PMID: 10330047).

1559. Transport of Glycylphenylalanine by the Apical Pept1 Amino Acid Transporters
   H+ [extracellular space] + Glycyl-Phenylalanine [extracellular space] => H+ [cytosol] + Glycyl-Phenylalanine [cytosol]
   Genes: SLC15A1
   Evidence: PMID 7858848, 14965252, 14977407, 10330047
   Note: PEPT1 appears to transport all di- and tri- peptides across the brush border of the intestinal cells (Sareen S. Gropper, Jack L. Smith, James L. Groff (2009) Advanced nutrition and human metabolism, Wadsworth cengage learning, 5th edition, page 193). PEPT1 is expressed highly in intestinal cells where as PEPT2 is localized to renal cells (PMID: 10330047).

1560. Transport of Glycylsarcosine by the Apical Pept1 Amino Acid Transporters
   H+ [extracellular space] + Glycylsarcosine [extracellular space] => H+ [cytosol] + Glycylsarcosine [cytosol]
   Genes: SLC15A1
   Evidence: PMID 7858848, 14965252, 14977407, 10330047, 20571525
   Note: PEPT1 appears to transport all di- and tri- peptides across the brush border of the intestinal cells (Sareen S. Gropper, Jack L. Smith, James L. Groff (2009) Advanced nutrition and human metabolism, Wadsworth cengage learning, 5th edition, page 193). PEPT1 is expressed highly in intestinal cells where as PEPT2 is localized to renal cells (PMID: 10330047). glycine-sarcosine is also transported accros the brain specifically by PEPT2 (PMID: 20571525).

1561. Transport of Leucylglycine by the Apical Pept1 Amino Acid Transporters
   H+ [extracellular space] + Leucyl-Glycine [extracellular space] => H+ [cytosol] + Leucyl-Glycine [cytosol]
   Genes: SLC15A1
   Evidence: PMID 7858848, 14965252, 14977407, 10330047
   Note: PEPT1 appears to transport all di- and tri- peptides across the brush border of the intestinal cells (Sareen S. Gropper, Jack L. Smith, James L. Groff (2009) Advanced nutrition and human metabolism, Wadsworth cengage learning, 5th edition, page 193). PEPT1 is expressed highly in intestinal cells where as PEPT2 is localized to renal cells (PMID: 10330047).

1562. Transport of Phosphatidylcholine
   Phosphatidylcholine [cytosol] => Phosphatidylcholine [extracellular space]
   Note: transported in chylomicrons into lymph

1563. Adenosine Transport (1:2 Na/Adn Symport)
   2 Sodium [extracellular space] + Adenosine [extracellular space] => 2 Sodium [cytosol] + Adenosine [cytosol]
   Genes: SLC28A3

1564. Cytidine Transport (1:2 Na/Cytd Symport)
   2 Sodium [extracellular space] + Cytidine [extracellular space] => 2 Sodium [cytosol] + Cytidine [cytosol]
   Genes: SLC28A3

1565. Transport of Q10
   Ubiquinone-10 [extracellular space] <=> Ubiquinone-10 [cytosol]

1566. Uptake of Food Iron by Dmt1 Transporter
   H+ [extracellular space] + Iron (Fe2+) [extracellular space] => H+ [cytosol] + Iron (Fe2+) [cytosol]
   Genes: SLC11A2

1567. Transport of Ferrous Iron into Blood
   Iron (Fe3+) [cytosol] => Iron (Fe3+) [extracellular space]
   Genes: SLC40A1

1568. Acid Phosphatase (FMN), Extracellular
   H2O + Flavin Mononucleotide => Orthophosphate + Riboflavin  (extracellular space)
   Genes: ACP1 or ACP1 or ACP1 or ALPI

1569. Riboflavin Transport (ATP Dependent)
   H2O [cytosol] + ATP [cytosol] + Riboflavin [extracellular space] => H+ [cytosol] + ADP [cytosol] + Orthophosphate [cytosol] + Riboflavin [cytosol]
   Genes: SLC52A3
   Evidence: PMID 8304455
   Note: _01-25-05 IT based on SAid et al., 1994, Am. Physiol. Soc., G15-G21.

1570. Postulated Transport Reaction
   Riboflavin [extracellular space] <=> Riboflavin [cytosol]
   Evidence: PMID 10049700, 10574970, 11389679, 11557028, 11564694, 12824232, 12930836, 14574404, 16288981, 911815

1571. Secretion of Riboflavin
   H2O [cytosol] + ATP [cytosol] + Riboflavin [cytosol] => H+ [cytosol] + ADP [cytosol] + Orthophosphate [cytosol] + Riboflavin [extracellular space]
   Genes: SLC52A2 or SLC52A1
   Evidence: PMID 21854757, 20463145
   Note: both entry and exit of riboflavin from the enterocytes in energy dependant and Na+ independant. Carrier protein mediated.

1572. Guanosine Transport in via Sodium (1:2) Symport
   2 Sodium [extracellular space] + Guanosine [extracellular space] => 2 Sodium [cytosol] + Guanosine [cytosol]
   Genes: SLC28A3

1573. Inosine Transport in via Sodium (1:2) Symport
   2 Sodium [extracellular space] + Inosine [extracellular space] => 2 Sodium [cytosol] + Inosine [cytosol]
   Genes: SLC28A3

1574. (R)-Pantetheine Amidohydrolase, EC 3.5.1.92
   H2O + Pantetheine => (R)-Pantothenate + Cysteamine  (extracellular space)

1575. Cysteamine:Oxygen Oxidoreductase, Extracellular, EC 1.13.11.19
   Oxygen + Cysteamine => H+ + Hypotaurine  (extracellular space)

1576. Pantothenate Sodium Symporter Ii
   H2O [cytosol] + ATP [cytosol] + Sodium [extracellular space] + (R)-Pantothenate [extracellular space] => H+ [cytosol] + ADP [cytosol] + Orthophosphate [cytosol] + Sodium [cytosol] + (R)-Pantothenate [cytosol]
   Genes: SLC5A6
   Evidence: PMID 10329687, 10334869, 12646417, 15561972, 9516450
   Note: _01-25-05 based on Wang et al., JBC, 1999,1 274(21), 14875-14888. IT 03-07-05:replaced IT: now based on  Balamurugan et al, 2005, Am J Physiol Renal Physiol, 288, F823-831,2005

1577. Active Transport
   Sodium [extracellular space] + (R)-Pantothenate [extracellular space] <=> Sodium [cytosol] + (R)-Pantothenate [cytosol]
   Evidence: PMID 10334869, 12603856, 17024033, 9516450

1578. Release of Pantothenate
   (R)-Pantothenate [cytosol] => (R)-Pantothenate [extracellular space]
   Evidence: PMID 21749321
   Note: not much is known about the pantothenic acid exit across the basolateral membrane. Diffusion reaction is hypothetical. However, uptake of pantothenate by RBCs takes place by simple diffusion (G.F.M. Ball (2006) Vitamins their role in the human body, Blackwell publishing, chapter 15, page 329.).

1579. Pantothenate Sodium Symporter Ii
   H2O [cytosol] + ATP [cytosol] + 2 Sodium [extracellular space] + (R)-Pantothenate [extracellular space] => H+ [cytosol] + ADP [cytosol] + Orthophosphate [cytosol] + 2 Sodium [cytosol] + (R)-Pantothenate [cytosol]
   Genes: SLC5A6

1580. Transport of (R)-Pantothenate
   (R)-Pantothenate [extracellular space] <=> (R)-Pantothenate [cytosol]

1581. HMR_9607
   2 Sodium [extracellular space] + (R)-Pantothenate [extracellular space] => 2 Sodium [cytosol] + (R)-Pantothenate [cytosol]
   Genes: SLC5A6

1582. Phosphopantetheine Adenylyltransferase, Extracellular, EC 2.7.7.3
   H+ + ATP + Pantetheine 4-Phosphate <=> Diphosphate + Dephospho Coenzyme A  (extracellular space)

1583. Transport of Ubiquinol into Lymph
   Ubiquinol-10 [cytosol] <=> Ubiquinol-10 [extracellular space]
   Evidence: PMID 17482886
   Note: plasma concentration of ubiquinol indicates healthy state of an individual.

1584. Uptake of Rtotal2
   ATP [cytosol] + CoA [cytosol] + R Total 2 Position [extracellular space] => AMP [cytosol] + Diphosphate [cytosol] + R Total 2 Coenzyme A [cytosol]
   Genes: SLC27A4
   Evidence: PMID 10518211, 20086080, 12856180
   Note: major intestinal fatty acid transport protein, may also act in co-ordination with acyl co-A synthetase. The transport is ATP driven, further the transporter itself has fatty acid activating enzymic properties (PMID: 12856180).

1585. Uptake of Rtotal3
   ATP [cytosol] + CoA [cytosol] + R Total 3 Position [extracellular space] => AMP [cytosol] + Diphosphate [cytosol] + R Total 3 Coenzyme A [cytosol]
   Genes: SLC27A4
   Evidence: PMID 10518211, 20086080, 12856180
   Note: major intestinal fatty acid transport protein, may also act in co-ordination with acyl co-A synthetase. The transport is ATP driven, further the transporter itself has fatty acid activating enzymic properties (PMID: 12856180).

1586. Secretion of Sulfocysteine into Extracellular Space
   S-Sulfo-L-Cysteine [cytosol] <=> S-Sulfo-L-Cysteine [extracellular space]
   Evidence: PMID 2621485
   Note: sulfocysteine is exfreted in urine

1587. Absorption for Spermine Across the Basolateral Side
   Spermine [extracellular space] <=> Spermine [cytosol]
   Genes: SLC22A1
   Evidence: PMID 11564949
   Note: polyamines are taken up by diffusion process, although specific carriers and para-cellular transport has also been documented.

1588. Spermine Transport via Proton Antiport
   H+ [cytosol] + Spermine [extracellular space] <=> H+ [extracellular space] + Spermine [cytosol]
   Evidence: PMID 21749716
   Note: taken from RBC model

1589. Transport of Uridine via Sodium Symport (1:2)
   2 Sodium [extracellular space] + Uridine [extracellular space] => 2 Sodium [cytosol] + Uridine [cytosol]
   Genes: SLC28A3

1590. Transport of 3- (4-Hydroxyphenyl)Pyruvate
   3-(4-Hydroxyphenyl)Pyruvate [extracellular space] <=> 3-(4-Hydroxyphenyl)Pyruvate [cytosol]

1591. Transport of 3-Methyl-2-Oxobutanoate
   3-Methyl-2-Oxobutanoate [extracellular space] <=> 3-Methyl-2-Oxobutanoate [cytosol]

1592. Transport of 3-Methyl-2-Oxopentanoate
   3-Methyl-2-Oxopentanoate [extracellular space] <=> 3-Methyl-2-Oxopentanoate [cytosol]

1593. Transport of 4-Methyl-2-Oxopentanoate
   4-Methyl-2-Oxopentanoate [extracellular space] <=> 4-Methyl-2-Oxopentanoate [cytosol]

1594. Transport of 5-S-Methyl-5-Thioadenosine
   5-Methylthioadenosine [extracellular space] <=> 5-Methylthioadenosine [cytosol]

1595. Transport of 5-Oxoprolinate
   2 Sodium [extracellular space] + 5-Oxoprolinate [extracellular space] <=> 2 Sodium [cytosol] + 5-Oxoprolinate [cytosol]

1596. Transport of 5-Amino-1- (5-Phospho-D-Ribosyl)Imidazole-4-Carboxamide
   5-Amino-1-(5-Phospho-D-Ribosyl)Imidazole-4-Carboxamide [extracellular space] <=> 5-Amino-1-(5-Phospho-D-Ribosyl)Imidazole-4-Carboxamide [cytosol]

1597. Transport of Anthranilate
   Anthranilate [extracellular space] <=> Anthranilate [cytosol]

1598. Transport of N-Carbamoyl-L-Aspartate
   N-Carbamoyl-L-Aspartate [extracellular space] <=> N-Carbamoyl-L-Aspartate [cytosol]

1599. Transport of L-Malate
   (S)-Malate [extracellular space] <=> (S)-Malate [cytosol]

1600. Transport of L-Iduronate
   L-Iduronate [extracellular space] <=> L-Iduronate [cytosol]

1601. Transport of Glyceraldehyde
   Sodium [extracellular space] + D-Glyceraldehyde [extracellular space] <=> Sodium [cytosol] + D-Glyceraldehyde [cytosol]

1602. Transport of Creatinine
   Creatinine [extracellular space] <=> Creatinine [cytosol]

1603. Transport of 3-Hydroxyanthranilate
   3-Hydroxyanthranilate [extracellular space] <=> 3-Hydroxyanthranilate [cytosol]

1604. Transport of 2-Phospho-D-Glycerate
   2-Phospho-D-Glycerate [extracellular space] <=> 2-Phospho-D-Glycerate [cytosol]

1605. Transport of Choline Phosphate
   Choline Phosphate [extracellular space] <=> Choline Phosphate [cytosol]

1606. Transport of Cystine
   L-Cystathionine [extracellular space] <=> L-Cystathionine [cytosol]

1607. Transport of dCMP
   Deoxycytidylic Acid [extracellular space] <=> Deoxycytidylic Acid [cytosol]

1608. Transport of Dihydroxyacetone Phosphate
   Dihydroxyacetone Phosphate [extracellular space] <=> Dihydroxyacetone Phosphate [cytosol]

1609. Transport of Dimethylglycine
   N,N-Dimethylglycine [extracellular space] <=> N,N-Dimethylglycine [cytosol]

1610. Transport of Ethanolamine Phosphate
   Ethanolamine Phosphate [extracellular space] <=> Ethanolamine Phosphate [cytosol]

1611. Transport of Fumarate
   Fumarate [extracellular space] <=> Fumarate [cytosol]

1612. Transport of Glycerophosphocholine
   Glycerophosphocholine [extracellular space] <=> Glycerophosphocholine [cytosol]

1613. Transport of D-Glucuronate
   D-Glucuronate [extracellular space] <=> D-Glucuronate [cytosol]

1614. Transport of Isocitrate
   Isocitric Acid [extracellular space] <=> Isocitric Acid [cytosol]

1615. Transport of L-2-Aminoadipate
   L-2-Aminoadipate [extracellular space] <=> L-2-Aminoadipate [cytosol]

1616. Transport of Xanthine
   Xanthine [extracellular space] <=> Xanthine [cytosol]

1617. Transport of XMP
   Xanthylic Acid [extracellular space] <=> Xanthylic Acid [cytosol]

1618. Transport of Xanthosine
   Xanthosine [extracellular space] <=> Xanthosine [cytosol]

1619. Transport of 3-Phospho-D-Glycerate
   3-Phospho-D-Glycerate [extracellular space] <=> 3-Phospho-D-Glycerate [cytosol]

1620. Transport of UDP-Glucuronate
   Uridine-5'-Diphosphate-Glucuronate [extracellular space] <=> Uridine-5'-Diphosphate-Glucuronate [cytosol]

1621. Transport of IMP
   Inosine-5'-Monophosphate [extracellular space] <=> Inosine-5'-Monophosphate [cytosol]

1622. Transport of Glycerophosphoric Acid
   Glycerol 3-Phosphate [extracellular space] <=> Glycerol 3-Phosphate [cytosol]

1623. Formation of Glycerol-3-Phosphate, EC 3.1.1.4
   Glycerol 2-Phosphate <=> Glycerol 3-Phosphate  (cytosol)
   Evidence: PMID 182119, 3829393
   Note: It seems likely that glycerol 1:2-cyclic phosphate has not previously been reported as a metabolic product of glycerylphosphorylcholine and glycerylphosphorylethanolamine decomposition because of its extreme acid-lability. This means that it is quickly hydrolysed in acid protein-denaturing agents, such as trichloroacetic acid. In addition, we have established that in tissues there is an Mg2+-dependent phosphodiesterase that can rapidly open the ring and produce glycerophosphate.

1624. Transport of Nicotinate D-Ribonucleotide
   Nicotinate D-Ribonucleotide [extracellular space] <=> Nicotinate D-Ribonucleotide [cytosol]

1625. Transport of Orotidylic Acid
   Orotidine 5'-Phosphate [extracellular space] <=> Orotidine 5'-Phosphate [cytosol]

1626. Leukotriene Transport by ABCa8
   H2O [cytosol] + ATP [cytosol] + Leukotriene C4 [extracellular space] => H+ [cytosol] + ADP [cytosol] + Orthophosphate [cytosol] + Leukotriene C4 [cytosol]
   Genes: ABCA8

1627. CAMP Transport (ATP-Dependent)
   H2O [cytosol] + ATP [cytosol] + 3,5-Cyclic Adenosine Monophosphate [cytosol] => H+ [cytosol] + ADP [cytosol] + Orthophosphate [cytosol] + 3,5-Cyclic Adenosine Monophosphate [extracellular space]
   Genes: ABCC4 or ABCC5 or ABCC5 or ABCC11
   Evidence: PMID 11447229, 12637526, 12835412, 14507663, 15631998

1628. CGMP Transport (ATP-Dependent)
   H2O [cytosol] + ATP [cytosol] + 3,5-Cyclic Guanosine Monophosphate [cytosol] => H+ [cytosol] + ADP [cytosol] + Orthophosphate [cytosol] + 3,5-Cyclic Guanosine Monophosphate [extracellular space]
   Genes: ABCC4 or ABCC5 or ABCC5 or ABCC11
   Evidence: PMID 11447229, 12637526, 12835412, 14507663, 15631998

1629. Retinol Trasnport by Stra6
   Retinol [extracellular space] => Retinol [cytosol]
   Genes: (RBP4 and STRA6 and RBP1) or (RBP4 and STRA6 and RBP2)
   Evidence: PMID 1503811

1630. Glycine Synthase (Ec 2.1.2.10)
   NADH + CO2 + Ammonium + 5,10-Methylenetetrahydrofolate => NAD+ + Glycine + 5,6,7,8-Tetrahydrofolate  (mitochondrion)
   Genes: AMT
   Evidence: PMID 7916605

1631. Transport of L-Arginosuccinic Acid
   L-Arginosuccinic Acid [cytosol] => L-Arginosuccinic Acid [extracellular space]

1632. Transport of Creatine Phosphate, Extracellular (Assumed Diffusion)
   Phosphocreatine [cytosol] <=> Phosphocreatine [extracellular space]

1633. Transport of Cis-Aconitate, Extracellular
   3 Sodium [cytosol] + Cis-Aconitate [cytosol] <=> 3 Sodium [extracellular space] + Cis-Aconitate [extracellular space]

1634. Transport of Azelaic Acid (C08261, Azelate), Extracellular
   Azelaic Acid [cytosol] <=> Azelaic Acid [extracellular space]

1635. Transport of Hippurate (Benzoylglycine), Extracellular
   N-Benzoylglycinate [cytosol] <=> N-Benzoylglycinate [extracellular space]

1636. Secretion of 3-Methyl-Thio-Propionate
   3-Methyl-Thio-Propionate [cytosol] => 3-Methyl-Thio-Propionate [extracellular space]
   Evidence: PMID 3899101, 3085650, 1770796, 3689352
   Note: the evidence indicates that only vline, isoleucine, aspartate, and methionine are catabolized by skeletal muscle to provide carbon precursors for glutamate/glutamine and alanine. Knowledge of methionine metabolism in muscle is rather scanty. However, there is rather strong evidence that methionine is metabolied at least in part by a pathway independent of S-adenosylmethionine. This pathway involves first a transamination catalysed by the branched-chain amino acid amino transferases followed by oxidative decarboxylation by the branched-chain alpha-oxo-acid dehydrogenase. the reaminder of this p

1637. Transport of Phenyl Lactate
   H+ [cytosol] + Phenyllactate [cytosol] <=> H+ [extracellular space] + Phenyllactate [extracellular space]
   Note: similar transport mechanism as pyruvate is assumed. No evidence for such reaction

1638. Transport of 21-Hydroxypregnenolone, Active Transport, EC 3.1.1.4
   H2O [cytosol] + ATP [cytosol] + 21-Hydroxypregnenolone [cytosol] => H+ [cytosol] + ADP [cytosol] + Orthophosphate [cytosol] + 21-Hydroxypregnenolone [extracellular space]
   Note: no evidence for such reaction, similartransport mechanism as cholesterol is assumed.

1639. Transport of 21-Hydroxypregnenolone, Diffusion
   21-Hydroxypregnenolone [cytosol] <=> 21-Hydroxypregnenolone [extracellular space]
   Note: no evidence for such reaction, similartransport mechanism as cholesterol is assumed.

1640. Transport of 3- (4-Hydroxyphenyl)Lactate
   H+ [cytosol] + 3-(4-Hydroxyphenyl)Lactate [cytosol] <=> H+ [extracellular space] + 3-(4-Hydroxyphenyl)Lactate [extracellular space]
   Note: similar transportmechanism as pyruvate is assumed. No evidence for such reaction

1641. Transport of 3-Hydroxy-2-Methylpropanoate, Diffusion
   3-Hydroxy-2-Methylpropanoate [cytosol] <=> 3-Hydroxy-2-Methylpropanoate [extracellular space]
   Note: no evidence for such reaction,diffusion is assumed.

1642. Transport of 3- (3-Hydroxy-Phenyl)Propionate Hydroxy Derivative Glucuronide into Urine
   3-(3-Hydroxy-Phenyl)Propionate Hydroxy Derivative Glucuronide [cytosol] <=> 3-(3-Hydroxy-Phenyl)Propionate Hydroxy Derivative Glucuronide [extracellular space]
   Evidence: PMID 11375750
   Note: Glucuronide and sulphate conjugates of these methyl esters are major urinary

1643. Transpot of 3-Hydroxypropionate
   3-Hydroxypropionate [cytosol] <=> 3-Hydroxypropionate [extracellular space]
   Note: no evidence for such reaction,diffusion is assumed.

1644. Transport of 3-Methoxytyramine, Diffusion
   3-Methoxytyramine [cytosol] <=> 3-Methoxytyramine [extracellular space]
   Note: no evidence for such reaction,diffusion is assumed.

1645. Transport of 3-Ureidoisobutyrate, Diffusion
   3-Ureidoisobutyrate [cytosol] <=> 3-Ureidoisobutyrate [extracellular space]
   Note: no evidence for such reaction,diffusion is assumed.

1646. Diffusion of 4-Acetamidobutanoate
   4-Acetamidobutanoate [extracellular space] <=> 4-Acetamidobutanoate [cytosol]
   Note: no evidence for such reaction, diffusion assumed.

1647. Transport of 4- (Trimethylammonio)Butanoate, Sodium Symport
   Sodium [cytosol] + 4-(Trimethylammonio)Butanoate [cytosol] <=> Sodium [extracellular space] + 4-(Trimethylammonio)Butanoate [extracellular space]
   Note: no evidence for such reaction, transport mechanism similar to L-carnitine is assumed.

1648. Transport of 4- (Trimethylammonio)Butanoate, Proton Symport
   H+ [cytosol] + 4-(Trimethylammonio)Butanoate [cytosol] <=> H+ [extracellular space] + 4-(Trimethylammonio)Butanoate [extracellular space]
   Note: no evidence for such reaction, transport mechanism similar to L-carnitine is assumed.

1649. Transport of 5, 6-Dihydrothymine, Sodium Symport
   Sodium [cytosol] + 5,6-Dihydrothymine [cytosol] <=> Sodium [extracellular space] + 5,6-Dihydrothymine [extracellular space]
   Note: no evidence for such reaction, transport mechanism similar to thymine is assumed.

1650. Transport of 5, 6-Dihydrothymine, Diffusion
   5,6-Dihydrothymine [cytosol] <=> 5,6-Dihydrothymine [extracellular space]
   Note: no evidence for such reaction,diffusion is assumed.

1651. Transport of 5, 6-Dihydrouracil, Sodium Symport
   Sodium [cytosol] + 5,6-Dihydrouracil [cytosol] <=> Sodium [extracellular space] + 5,6-Dihydrouracil [extracellular space]

1652. Transport of 5, 6-Dihydrouracil, Diffusion
   5,6-Dihydrouracil [cytosol] <=> 5,6-Dihydrouracil [extracellular space]

1653. Transport of 5(S)-HPETE, Active Transport, EC 3.1.1.4
   H2O [cytosol] + ATP [cytosol] + 5(S)-Hydroperoxyeicosatetraenoic Acid [cytosol] => H+ [cytosol] + ADP [cytosol] + Orthophosphate [cytosol] + 5(S)-Hydroperoxyeicosatetraenoic Acid [extracellular space]
   Evidence: PMID 9831619, 5555776, 23104810
   Note: Energy required for efflux of long chain fatty acids. We surmised that E. coli already possesses the ability to secrete FFA via native drug efflux pumps or other transport machinery and sought to identify the genes responsible in this study such that they could be overexpressed to allow improved production of FFA.

1654. Transport of 5(S)-HPETE, Diffusion
   5(S)-Hydroperoxyeicosatetraenoic Acid [cytosol] <=> 5(S)-Hydroperoxyeicosatetraenoic Acid [extracellular space]
   Note: no evidence for such reaction,diffusion is assumed.

1655. Transport of Cholesta-5, 7-Dien-3Beta-Ol, Active Transport, EC 3.1.1.4
   H2O [cytosol] + ATP [cytosol] + Cholesta-5,7-Dien-3Beta-Ol [cytosol] => H+ [cytosol] + ADP [cytosol] + Orthophosphate [cytosol] + Cholesta-5,7-Dien-3Beta-Ol [extracellular space]
   Note: no evidence for such reaction, transport mechanism similar to cholesterol is assumed.

1656. Transport of Cholesta-5, 7-Dien-3Beta-Ol, Diffusion
   Cholesta-5,7-Dien-3Beta-Ol [cytosol] <=> Cholesta-5,7-Dien-3Beta-Ol [extracellular space]
   Note: no evidence for such reaction,diffusion is assumed.

1657. D-Arabitol Transport via Diffusion
   D-Arabitol [extracellular space] <=> D-Arabitol [cytosol]
   Note: pentose sugar, same as ribose

1658. D-Arabitol Transport in via Proton Symporter
   H+ [extracellular space] + D-Arabitol [extracellular space] <=> H+ [cytosol] + D-Arabitol [cytosol]
   Note: pentose sugar, same as ribose

1659. Transport of N-Acetyl-L-Glutamate, Diffusion
   N-Acetyl-L-Glutamate [cytosol] <=> N-Acetyl-L-Glutamate [extracellular space]
   Note: no evidence for such reaction,diffusion is assumed.

1660. Extracellular Transport of Acetyl-Glycine
   Acetyl-Glycine [cytosol] <=> Acetyl-Glycine [extracellular space]
   Evidence: PMID 24816252
   Note: diffusion of acetylglycine for secretion into blood

1661. Intracellular Transport of Acetyl-Lysine
   Acetyl-L-Lysine [mitochondrion] <=> Acetyl-L-Lysine [cytosol]
   Note: no evidence for such reaction,diffusion is assumed.

1662. Transport of Acetyl-Lysine, Extracellular
   Acetyl-L-Lysine [cytosol] <=> Acetyl-L-Lysine [extracellular space]
   Note: no evidence for such reaction,diffusion is assumed.

1663. Diffusion of N(2)-Acetyl-L-Ornithine
   N(2)-Acetyl-L-Ornithine [cytosol] <=> N(2)-Acetyl-L-Ornithine [extracellular space]
   Note: no evidence for such reaction, diffusion assumed.

1664. Extracellular Transport of Acetyl-Threonine
   Acetyl-Threonine [cytosol] <=> Acetyl-Threonine [extracellular space]
   Evidence: PMID 24816252
   Note: diffusion of acetyl-threonine for secretion into blood

1665. Transport of Adipic Acid, Diffusion
   Adipic Acid [cytosol] <=> Adipic Acid [extracellular space]
   Note: simple diffusion of fatty acids freely across membranes

1666. Secretion of 2-Hydroxyadipic Acid
   2-Hydroxyadipic Acid [cytosol] <=> 2-Hydroxyadipic Acid [extracellular space]
   Note: no evidence for such reaction,diffusion is assumed.

1667. Transport of Allantoin
   Allantoin [cytosol] <=> Allantoin [extracellular space]
   Note: no evidence for such reaction, diffusion assumed.

1668. Transport of S-Adenosyl-L-Methionine, Paracellular Transport
   S-Adenosyl-L-Methionine [cytosol] <=> S-Adenosyl-L-Methionine [extracellular space]
   Evidence: PMID 15901349
   Note: This low cell accumulation supports the finding of paracellular transport as the only mode of cell membrane transport. Increased hepatocellular protection for SAMe may be accomplished by converting SAMe to a more lipid-soluble prodrug.

1669. S-Adenosyl-L-Methionine:Histamine N-Tele-Methyltransferase, Extracellular
   Histamine + S-Adenosyl-L-Methionine => H+ + S-Adenosyl-L-Homocysteine + N(Tele)-Methylhistaminium  (extracellular space)
   Genes: HNMT
   Evidence: PMID 12358773
   Note: possible existence of a membrane-bound form of the HNMT proteins in neuronal cells

1670. Transport of S-Adenosyl-L-Homocysteine
   S-Adenosyl-L-Homocysteine [extracellular space] <=> S-Adenosyl-L-Homocysteine [cytosol]

1671. Facilitated Diffusion Through Uniport Oct1 into Extracellular Space, EC 3.6.3.44
   N(Tele)-Methylhistaminium [cytosol] <=> N(Tele)-Methylhistaminium [extracellular space]
   Genes: SLC22A3
   Evidence: PMID 12883891, 16648665
   Note: Uniport transport for histamine, also possibly used for methyl-histamine transport ("solute carrier family 22 (organic cation transporter), member 2 - Polyspecific organic cation transporters in the liver, kidney, intestine, and other organs are critical for elimination of many endogenous small organic cations as well as a wide array of drugs and environmental toxins. This gene is one of three similar cation transporter genes located in a cluster on chromosome 6. The encoded protein contains twelve putative transmembrane domains and is a plasma integral membrane protein. It is found primarily 

1672. Secretion of 19-Hydroxyandrost-4-Ene-3, 17-Dione
   19-Hydroxyandrost-4-Ene-3,17-Dione [cytosol] <=> 19-Hydroxyandrost-4-Ene-3,17-Dione [extracellular space]
   Note: no evidence for such reaction,diffusion is assumed.

1673. Transport of Biliverdin
   Sodium [cytosol] + Biliverdin [cytosol] <=> Sodium [extracellular space] + Biliverdin [extracellular space]
   Note: no evidence for such reaction, similar transport as bilirubin is assumed.

1674. (S)-2-Aminobutanoate
   (S)-2-Aminobutanoate [cytosol] <=> (S)-2-Aminobutanoate [extracellular space]
   Note: no evidence for such reaction,diffusion is assumed.

1675. Transport of N-Acetylmethionine, Extracellular
   Sodium [cytosol] + N-Acetylmethionine [cytosol] <=> Sodium [extracellular space] + N-Acetylmethionine [extracellular space]
   Genes: SLC13A3
   Evidence: PMID 15337171, 21554324
   Note: Transport of N-acetylaspartate via murine sodium/dicarboxylate cotransporter NaDC3 and expression of this transporter and aspartoacylase II in ocular tissues in mouse.

1676. Transport of Deoxycholate
   H2O [cytosol] + ATP [cytosol] + Deoxycholate [cytosol] => H+ [cytosol] + ADP [cytosol] + Orthophosphate [cytosol] + Deoxycholate [extracellular space]
   Genes: ABCB11 or ABCC3 or ABCC11
   Note: ABC transport for bile acids

1677. Transport of 13(S)-HPODE, Active
   H2O [cytosol] + ATP [cytosol] + 13-L-Hydroperoxylinoleic Acid [cytosol] => H+ [cytosol] + ADP [cytosol] + Orthophosphate [cytosol] + 13-L-Hydroperoxylinoleic Acid [extracellular space]
   Evidence: PMID 9831619, 5555776, 23104810
   Note: Energy required for efflux of long chain fatty acids. We surmised that E. coli already possesses the ability to secrete FFA via native drug efflux pumps or other transport machinery and sought to identify the genes responsible in this study such that they could be overexpressed to allow improved production of FFA.

1678. Transport of 13(S)-HPODE, Diffusion
   13-L-Hydroperoxylinoleic Acid [cytosol] <=> 13-L-Hydroperoxylinoleic Acid [extracellular space]
   Note: no evidence for such reaction,diffusion is assumed.

1679. Transport of 5(S)-HETE, Active Transport
   H2O [cytosol] + ATP [cytosol] + 5-Hydroxyeicosatetraenoate [cytosol] => H+ [cytosol] + ADP [cytosol] + Orthophosphate [cytosol] + 5-Hydroxyeicosatetraenoate [extracellular space]
   Evidence: PMID 9831619, 5555776, 23104810
   Note: Energy required for efflux of long chain fatty acids. We surmised that E. coli already possesses the ability to secrete FFA via native drug efflux pumps or other transport machinery and sought to identify the genes responsible in this study such that they could be overexpressed to allow improved production of FFA.

1680. Transport of 5(S)-HETE, Diffusion
   5-Hydroxyeicosatetraenoate [cytosol] <=> 5-Hydroxyeicosatetraenoate [extracellular space]
   Note: no evidence for such reaction,diffusion is assumed.

1681. Transport of Taurodeoxycholate
   H2O [cytosol] + ATP [cytosol] + Taurodeoxycholic Acid [cytosol] => H+ [cytosol] + ADP [cytosol] + Orthophosphate [cytosol] + Taurodeoxycholic Acid [extracellular space]
   Genes: ABCB11 or ABCC3 or ABCC11
   Note: ABC transport for bile acids

1682. Transport of Lipoxin A4, Proton Symport
   H+ [cytosol] + Lipoxin A4 [cytosol] <=> H+ [extracellular space] + Lipoxin A4 [extracellular space]
   Evidence: PMID 7810593
   Note: This influx was sensitive to a number of anionic inhibitors, including 3,5-diiodosalicylic acid (K0.5 12 microM), pentachlorophenol (K0.5 25 microM), alpha-cyano-beta-(1-phenylindol-3-yl) acrylic acid, and the organomercurial agents mersalyl (K0.5 110 microM) and p-hydroxy-mercuribenzoate. Influx, which was Na+ and membrane voltage independent, exhibited a striking dependence on pH (negative log of dissociation 5.9), results compatible with an H+ + LXA4 anion cotransport system. The LXA4 carrier did not appear to interact with arachidonic acid, prostaglandin E2, 15(S)-hydroxy-(5Z,8Z,11Z,13E)-e

1683. Transport of Lipoxin B4, Proton Symport
   H+ [cytosol] + Lipoxin B4 [cytosol] <=> H+ [extracellular space] + Lipoxin B4 [extracellular space]
   Evidence: PMID 7810593
   Note: This influx was sensitive to a number of anionic inhibitors, including 3,5-diiodosalicylic acid (K0.5 12 microM), pentachlorophenol (K0.5 25 microM), alpha-cyano-beta-(1-phenylindol-3-yl) acrylic acid, and the organomercurial agents mersalyl (K0.5 110 microM) and p-hydroxy-mercuribenzoate. Influx, which was Na+ and membrane voltage independent, exhibited a striking dependence on pH (negative log of dissociation 5.9), results compatible with an H+ + LXA4 anion cotransport system. The LXA4 carrier did not appear to interact with arachidonic acid, prostaglandin E2, 15(S)-hydroxy-(5Z,8Z,11Z,13E)-e

1684. Transport of Anandamide, Diffusion
   Anandamide [cytosol] <=> Anandamide [extracellular space]
   Evidence: PMID 15979096, 15930521
   Note: Anandamide (AEA) uptake has been described over the last decade to occur by facilitated diffusion, but a protein has yet to be isolated.

1685. Transport of 5, 6-EET, Active Transport
   H2O [cytosol] + ATP [cytosol] + 5,6-Epoxy-8,11,14-eicosatrienoic Acid [cytosol] => H+ [cytosol] + ADP [cytosol] + Orthophosphate [cytosol] + 5,6-Epoxy-8,11,14-eicosatrienoic Acid [extracellular space]
   Evidence: PMID 9831619, 5555776, 23104810
   Note: Energy required for efflux of long chain fatty acids. We surmised that E. coli already possesses the ability to secrete FFA via native drug efflux pumps or other transport machinery and sought to identify the genes responsible in this study such that they could be overexpressed to allow improved production of FFA.